Organism: Vibrio vulnificus (strain YJ016)

Member: 8-amino-7-oxononanoate synthase, gene bioF (VV1328), UniProt Q7MLU9, EC 2.3.1.47
  6-carboxyhexanoyl-[ACP] + L-alanine + H(+) = (8S)-8-amino-7-oxononanoate + holo-[ACP] + CO2 [RHEA:42288]
  Cofactors: pyridoxal 5'-phosphate
  Evidence for the pathway: by sequence model
Member: Pimeloyl-[acyl-carrier protein] methyl ester esterase, gene bioH (VV0230), UniProt Q7MPY0, EC 3.1.1.85
  6-carboxyhexanoyl-[ACP] methyl ester + H2O = 6-carboxyhexanoyl-[ACP] + methanol + H(+) [RHEA:42700]
  Location: Cytoplasm
  Evidence for the pathway: by sequence model

Sub-pathway: biotin from 7,8-diaminononanoate
Step 1 of 2: ATP-dependent dethiobiotin synthetase BioD, gene bioD (VV1330), UniProt Q7MLU7, EC 6.3.3.3
  (7R,8S)-7,8-diammoniononanoate + CO2 + ATP = (4R,5S)-dethiobiotin + ADP + phosphate + 3 H(+) [RHEA:15805]
  Cofactors: Mg(2+)
  Location: Cytoplasm
  Function: Catalyzes a mechanistically unusual reaction, the ATP-dependent insertion of CO2 between the N7 and N8 nitrogen atoms of 7,8-diaminopelargonic acid (DAPA, also called 7,8-diammoniononanoate) to form a ureido ring.
  Evidence for the pathway: by sequence model
Step 2 of 2: Biotin synthase, gene bioB (VV1327), UniProt Q7MLV0, EC 2.8.1.6
  (4R,5S)-dethiobiotin + (sulfur carrier)-SH + 2 reduced [2Fe-2S]-[ferredoxin] + 2 S-adenosyl-L-methionine = (sulfur carrier)-H + biotin + 2 5'-deoxyadenosine + 2 L-methionine + 2 oxidized [2Fe-2S]-[ferredoxin] [RHEA:22060]
  Cofactors: [4Fe-4S] cluster, [2Fe-2S] cluster
  Evidence for the pathway: by sequence model

Pathway: biotin biosynthesis (cofactor biosynthesis) in Vibrio vulnificus (strain YJ016).
